Automatic matches of the figure's words to Homo sapiens gene names (unchecked): CAT, HMGB1, IL1B

Caption: a The inflammasome as a gear or cogwheel that couples purinergic signaling with the complement cascade (ComC) in the process of HSPC mobilization. Pro-mobilizing stimuli (e.g., G-CSF) (1) release ATP from activated innate immunity Gr-1+ cells (2), which activates intracellular inflammasome via P2X7 purinergic receptors (3). As result of inflammasome activation several DAMPs are released, including Hmgb1 and S100a9 (4), which are recognized by MBL and activate the ComC in the mannan-binding lectin-dependent pathway. Activation of the ComC leads to release of C5 cleavage fragments that are crucial for optimal release of HSPCs from BM into PB (5). In parallel, what is not shown in this scheme, the CoaC is also activated in an MBL-dependent manner. b The most important steps in the intracellular activation of NRLP3 inflammasome by ATP: Extracellular ATP activates P2X7 (step 1), which subsequently activates K+ efflux channel TWIK2 (step 2). A decrease in K+ intracellular levels triggers the activation of the NRLP3 inflammasome complex (step 3). In response to this caspase, 1 cleaves pro-IL-1β and IL-18 to active ready for secretion IL-1β and IL-18 (step 4), and in addition cleaves gasdermin that releases N-gasdermin (Step 5) that insert into the cell membrane to create pores (step 6) for the release of IL-1β and IL-18 (step 7) as well as DAMPs (step 8)
Paper: NLRP3 inflammasome couples purinergic signaling with activation of the complement cascade for the optimal release of cells from bone marrow. Mariusz Z. Ratajczak, et al. Leukemia. 2019;33(4):815-825. PMC6477784, Fig. 1
Pathway figure: The inflammasome as a gear or cogwheel that couples purinergic signaling with the complement cascade (ComC) in the process of HSPC mobilization
